HSDL2: innate immunity interactions
Curated in InnateDB. Organism: Homo sapiens.

- ADRB2 physically associates with HSDL2 (physical association). coimmunoprecipitation, epithelial cell, embryonic kidney cell line, PMID 23798571